Curated chemical-gene interactions, Comparative Toxicogenomics Database
Organism: Oryctolagus cuniculus

The compound results in decreased expression of mRNA:
- CCL2 (PMID 15552841)

The compound results in increased expression of protein:
- PTGS2 (PMID 10484518)

Effects on cell and tissue processes:
- the compound affects regulation of blood pressure, in Cardiovascular System (PMID 12445332)
- the compound affects regulation of heart rate, in Heart (PMID 12445332)

Compound: Ibuprofen (MeSH D007052)
